Reaction: H2O + Succinyl-Ala-Ala-Val-p-nitroanilide <-> 4-Nitroaniline + Succinyl-Ala-Ala-Val (SABIO-RK)

Homo sapiens: leukocyte elastase (EC 3.4.21.37), ELANE (P08246). Source: Inhibition of serine proteinases plasmin, trypsin, subtilisin A, cathepsin G, and elastase by LEKTI: a kinetic analysis (PMID 12667078).
  - Succinyl-Ala-Ala-Val-p-nitroanilide + H2O => Succinyl-Ala-Ala-Val + 4-Nitroaniline; rate law Michaelis-Menten; pH 7.4, 25 °C; concentration(unknown compound) 2e-08 M, concentration(Succinyl-Ala-Ala-Val-p-nitroanilide) 0.0001 to 0.001 M, Km(Succinyl-Ala-Ala-Val-p-nitroanilide) 0.000369 ± 1.1e-05 M, Vmax 0.000105 ± 1.333e-06 mol s^-1 g^-1
Homo sapiens: leukocyte elastase (EC 3.4.21.37), ELANE (P08246), SPINK5 (Q9NQ38). Source: Inhibition of serine proteinases plasmin, trypsin, subtilisin A, cathepsin G, and elastase by LEKTI: a kinetic analysis (PMID 12667078).
  - Succinyl-Ala-Ala-Val-p-nitroanilide + H2O => 4-Nitroaniline + Succinyl-Ala-Ala-Val; inhibited by LEKTI; rate law Noncompetitive inhibition; pH 7.4, 25 °C; concentration(LEKTI) 1.2e-07 M, concentration(unknown compound) 2e-08 M, Ki(LEKTI) 2.68e-07 ± 3.6e-08 M, Vmax 7.167e-05 ± 2.667e-06 mol s^-1 g^-1, Km(Succinyl-Ala-Ala-Val-p-nitroanilide) 0.000368 ± 3.2e-05 M, concentration(Succinyl-Ala-Ala-Val-p-nitroanilide) 0.0001 to 0.001 M
  - H2O + Succinyl-Ala-Ala-Val-p-nitroanilide => Succinyl-Ala-Ala-Val + 4-Nitroaniline; inhibited by LEKTI
Homo sapiens: leukocyte elastase (EC 3.4.21.37), SPINK5 (Q9NQ38), ELANE (P08246). Source: Inhibition of serine proteinases plasmin, trypsin, subtilisin A, cathepsin G, and elastase by LEKTI: a kinetic analysis (PMID 12667078).
  - Succinyl-Ala-Ala-Val-p-nitroanilide + H2O => 4-Nitroaniline + Succinyl-Ala-Ala-Val; inhibited by LEKTI; rate law Noncompetitive inhibition; pH 7.4, 25 °C; concentration(LEKTI) 4e-07 M, Ki(LEKTI) 3.17e-07 ± 3.6e-08 M, Vmax 4.833e-05 ± 2.333e-06 mol s^-1 g^-1, concentration(Succinyl-Ala-Ala-Val-p-nitroanilide) 0.0001 to 0.001 M, Km(Succinyl-Ala-Ala-Val-p-nitroanilide) 0.000383 ± 4.3e-05 M, concentration(unknown compound) 2e-08 M